Organism: Staphylothermus marinus (strain ATCC 43588 / DSM 3639 / JCM 9404 / F1)

Sub-pathway: glycine from L-serine
Step 1 of 1: Serine hydroxymethyltransferase, gene glyA (Smar_1110), UniProt A3DNJ6, EC 2.1.2.-
  Cofactors: pyridoxal 5'-phosphate
  Location: Cytoplasm
  Function: Catalyzes the reversible interconversion of serine and glycine with a modified folate serving as the one-carbon carrier. Also exhibits a pteridine-independent aldolase activity toward beta-hydroxyamino acids, producing glycine and aldehydes, via a retro-aldol mechanism.
  Evidence for the pathway: by sequence model

Pathway: glycine biosynthesis (amino-acid biosynthesis) in Staphylothermus marinus (strain ATCC 43588 / DSM 3639 / JCM 9404 / F1).
